diguanosine tetraphosphate
Homo sapiens, Comparative Toxicogenomics Database, MeSH C015138

Interactions in context:
- NUDT10 protein results in increased metabolism of diguanosine tetraphosphate (PMID 12121577)
